# Agpat4, 1-acylglycerol-3-phosphate O-acyltransferase 4 (Rattus norvegicus)

Lipid-related gene in the LIPID MAPS Proteome Database (LMP012929). Gene ID 170919. UniProt Q924S1.

Alternate names: 1-acyl-sn-glycerol-3-phosphate acyltransferase delta; 1-AGPAT 4; LPAAT-delta; 1-AGP acyltransferase 4; lysophosphatidic acid acyltransferase delta; 1-acylglycerol-3-phosphate O-acyltransferase 1 (lysophosphatidic acid acyltransferase delta); 1-acylglycerol-3-phosphate O-acyltransferase 1 (lysophosphatidic acid acyltransferase, delta); 1-acylglycerol-3-phosphate O-acyltransferase 4 (lysophosphatidic acid acyltransferase, delta);
Map Location: 1q11
EC Number: 2.3.1.51
Summary: lysophosphatidic acid acyltransferase [RGD, Feb 2006]
Catalytic Activity: Acyl-CoA + 1-acyl-sn-glycerol 3-phosphate = CoA + 1,2-diacyl-sn-glycerol 3-phosphate.
Function: Converts lysophosphatidic acid (LPA) into phosphatidic acid by incorporating an acyl moiety at the sn-2 position of the glycerol backbone
Pathway: Phospholipid metabolism; CDP-diacylglycerol biosynthesis; CDP-diacylglycerol from sn-glycerol 3-phosphate: step 2/3.
Similarity: Belongs to the 1-acyl-sn-glycerol-3-phosphate acyltransferase family
Subcellular Location: Membrane ; Multi-pass membrane protein .
KEGG pathways: Glycerolipid metabolism; Glycerophospholipid metabolism; Metabolic pathways; Triacylglycerol biosynthesis
Reactome pathways: Fatty acid, triacylglycerol, and ketone body metabolism; Glycerophospholipid biosynthesis; Metabolism; Metabolism of lipids and lipoproteins; Phospholipid metabolism; Synthesis of PA; Triglyceride Biosynthesis
GO function: 1-acylglycerol-3-phosphate O-acyltransferase activity (IEA)
GO process: CDP-diacylglycerol biosynthetic process (IEA)
GO component: integral component of membrane (IEA)
Domains: Phospholipid/glycerol acyltransferase